Organism: Mycobacterium tuberculosis H37Rv
Source: Abasy Atlas

Activated targets (106):
- iniB, isoniazid inducible protein IniB: weak evidence
- Rv0730, GCN5-like N-acetyltransferase: weak evidence
- Rv1936, monooxygenase: weak evidence
- yrbE3A, integral membrane protein: weak evidence
- erg3, membrane-bound C-5 sterol desaturase: weak evidence
- sigE, ECF RNA polymerase sigma factor SigE: weak evidence
- Rv2132, hypothetical protein: weak evidence
- Rv1687c, ABC transporter ATP-binding protein: weak evidence
- trmB, tRNA (guanine-N(7)-)-methyltransferase: weak evidence
- fadD9, fatty-acid--CoA ligase FadD9: weak evidence
- vapB49, antitoxin VapB45: weak evidence
- Rv3830c, TetR family transcriptional regulator: weak evidence
- fadD35, fatty-acid--CoA ligase FadD35: weak evidence
- Rv2307c, hypothetical protein: weak evidence
- Rv3675, membrane protein: weak evidence
- vapB32, antitoxin VapB32: weak evidence
- Rv2307A, glycine-rich protein: weak evidence
- Rv2517c, hypothetical protein: weak evidence
- wecA, decaprenyl-phosphate N-acetylglucosaminephosphotransferase: weak evidence
- Rv0076c, membrane protein: weak evidence
- mgtC, Mg2+ transport P-type ATPase MgtC: weak evidence
- smtB, HTH-type transcriptional regulator SmtB: weak evidence
- moaR1, transcriptional regulator MoaR: weak evidence
- whiB6, transcriptional regulator WhiB6: weak evidence
- Rv1985c, HTH-type transcriptional regulator: weak evidence
- lat, L-lysine-epsilon aminotransferase: weak evidence
- Rv3848, transmembrane protein: weak evidence
- cmaA2, cyclopropane mycolic acid synthase: weak evidence
- gmhA, phosphoheptose isomerase: weak evidence
- PE22, PE family protein PE22: weak evidence
- ctpJ, cation transporter ATPase J: weak evidence
- Rv2712c, hypothetical protein: weak evidence
- Rv1048c, hypothetical protein: weak evidence
- Rv1533, monooxygenase: weak evidence
- Rv0331, dehydrogenase/reductase: weak evidence
- Rv2633c, hypothetical protein: weak evidence
- Rv0744c, transcriptional regulator: weak evidence
- Rv3831, hypothetical protein: weak evidence
- mmr, multidrug resistance protein Mmr: weak evidence
- moaD1, molybdenum cofactor biosynthesis protein MoaD: weak evidence
- Rv3844, transposase: weak evidence
- Rv2827c, hypothetical protein: weak evidence
- lprJ, lipoprotein LprJ: weak evidence
- lprD, lipoprotein LprD: weak evidence
- alkA, bifunctional regulatory protein/DNA repair enzyme AlkA: weak evidence
- Rv1192, hypothetical protein: weak evidence
- fmt, methionyl-tRNA formyltransferase: weak evidence
- Rv1190, hypothetical protein: weak evidence
- vapC49, ribonuclease VapC45: weak evidence
- Rv0474, HTH-type transcriptional regulator: weak evidence
- vapB28, antitoxin VapB28: weak evidence
- vapB20, antitoxin VapB20: weak evidence
- Rv0579, hypothetical protein: weak evidence
- Rv0576, transcriptional regulator: weak evidence
- Rv1990c, transcriptional regulator: weak evidence
- Rv0654, carotenoid cleavage oxygenase: weak evidence
- Rv2302, hypothetical protein: weak evidence
- tgs2, diacyglycerol O-acyltransferase: weak evidence
- Rv0493c, hypothetical protein: weak evidence
- Rv3527, hypothetical protein: weak evidence
- prpR, transcriptional regulator: weak evidence
- hddA, D-alpha-D-heptose-7-phosphate kinase HddA: weak evidence
- Rv0293c, hypothetical protein: weak evidence
- sthA, pyridine nucleotide transhydrogenase: weak evidence
- cyp130, cytochrome P450 Cyp130: weak evidence
- Rv3055, TetR family transcriptional regulator: weak evidence
- Rv2452c, hypothetical protein: weak evidence
- Rv1875, hypothetical protein: weak evidence
- Rv3142c, hypothetical protein: weak evidence
- fadE23, acyl-CoA dehydrogenase FadE23: weak evidence
- fadE20, acyl-CoA dehydrogenase FadE20: weak evidence
- Rv0196, HTH-type transcriptional regulator: weak evidence
- bioF2, 8-amino-7-oxononanoate synthase: weak evidence
- hmp, 3-ketosteroid-9-alpha-hydroxylase reductase subunit: weak evidence
- rubB, rubredoxin RubB: weak evidence
- Rv1688, 3-methyladenine DNA glycosylase: weak evidence
- Rv1265, hypothetical protein: weak evidence
- fabG, short-chain type dehydrogenase/reductase: weak evidence
- vapB17, antitoxin VapB17: weak evidence
- alkB, transmembrane alkane 1-monooxygenase AlkB: weak evidence
- pks16, polyketide synthase: weak evidence
- Rv1320c, adenylate cyclase: weak evidence
- Rv2323c, hypothetical protein: weak evidence
- Rv1920, membrane protein: weak evidence
- sufC, ABC transporter ATP-binding protein: weak evidence
- mce3R, transcriptional repressor Mce3R: weak evidence
- mftE, mycofactocin system creatinine amidohydrolase family protein MftE: weak evidence
- Rv1674c, transcriptional regulator: weak evidence
- Rv2100, hypothetical protein: weak evidence
- cyp125, steroid C26-monooxygenase: weak evidence
- Rv2516c, hypothetical protein: weak evidence
- Rv1425, diacyglycerol O-acyltransferase: weak evidence
- icl, isocitrate lyase: weak evidence
- Rv2034, ArsR family HTH-type transcriptional repressor: weak evidence
- ddn, deazaflavin-dependent nitroreductase: weak evidence
- vapC20, ribonuclease VapC20: weak evidence
- ppe36, PPE family protein PPE36: weak evidence
- Rv0188, transmembrane protein: weak evidence
- cmtR, HTH-type transcriptional regulator CmtR: weak evidence
- esxQ, ESAT-6 like protein EsxQ: weak evidence
- Rv1975, hypothetical protein: weak evidence
- csoR, copper-sensing transcriptional repressor CsoR: weak evidence
- Rv0837c, hypothetical protein: weak evidence
- Rv3076, hypothetical protein: weak evidence
- Rv3371, diacyglycerol O-acyltransferase: weak evidence
- fadA5, acetyl-CoA acetyltransferase FadA: weak evidence

Repressed targets (44):
- dnaJ1, chaperone protein DnaJ: weak evidence
- lipP, esterase/lipase LipP: weak evidence
- Rv1075c, hypothetical protein: weak evidence
- pks6, membrane bound polyketide synthase: weak evidence
- Rv3613c, hypothetical protein: weak evidence
- Rv3096, hypothetical protein: weak evidence
- Rv0082, oxidoreductase: weak evidence
- Rv1672c, integral membrane transport protein: weak evidence
- whiB1, transcriptional regulator WhiB1: weak evidence
- whiB2, transcriptional regulator WhiB2: weak evidence
- Rv1158c, hypothetical protein: weak evidence
- Rv0323c, hypothetical protein: weak evidence
- ruvC, crossover junction endodeoxyribonuclease RuvC: weak evidence
- pcp, pyrrolidone-carboxylate peptidase: weak evidence
- PE_PGRS10, PE-PGRS family protein PE_PGRS10: weak evidence
- grpE, protein GrpE: weak evidence
- ftsZ, cell division protein FtsZ: weak evidence
- PE_PGRS7, PE-PGRS family protein PE_PGRS7: weak evidence
- rsdA, anti-sigma-D factor RsdA: weak evidence
- Rv3728, membrane protein: weak evidence
- Rv3005c, hypothetical protein: weak evidence
- Rv1435c, hypothetical protein: weak evidence
- Rv0397, hypothetical protein: weak evidence
- Rv3811, hypothetical protein: weak evidence
- PE_PGRS26, PE-PGRS family protein PE_PGRS26: weak evidence
- PE_PGRS57, PE-PGRS family protein PE_PGRS57: weak evidence
- Rv2172c, hypothetical protein: weak evidence
- Rv0324, transcriptional regulator: weak evidence
- Rv0320, hypothetical protein: weak evidence
- trcR, two component transcriptional regulator TrcR: weak evidence
- Rv2148c, hypothetical protein: weak evidence
- PE_PGRS38, PE-PGRS family protein PE_PGRS38: weak evidence
- Rv3075c, hypothetical protein: weak evidence
- Rv2809, hypothetical protein: weak evidence
- Rv1424c, membrane protein: weak evidence
- nuoB, NADH-quinone oxidoreductase subunit B: weak evidence
- nuoF, NADH-quinone oxidoreductase subunit F: weak evidence
- nuoG, NADH-quinone oxidoreductase subunit G: weak evidence
- Rv1230c, membrane protein: weak evidence
- PPE52, PPE family protein PPE52: weak evidence
- mutT3, 8-oxo-dGTP diphosphatase: weak evidence
- mmpS2, membrane protein MmpS2: weak evidence
- qcrB, ubiquinol-cytochrome C reductase cytochrome subunit B: weak evidence
- PE17, PE family protein PE17: weak evidence

Targets with no stated sign (302):
- moxR3, methanol dehydrogenase transcriptional regulator MoxR: weak evidence
- Rv1204c, hypothetical protein: weak evidence
- Rv2525c, hypothetical protein: weak evidence
- ald, L-alanine dehydrogenase: weak evidence
- Rv0653c, transcriptional regulator: weak evidence
- Rv1268c, hypothetical protein: weak evidence
- Rv1524, glycosyltransferase: weak evidence
- Rv0306, oxidoreductase: weak evidence
- Rv0268c, hypothetical protein: weak evidence
- ppe30, PPE family protein PPE30: weak evidence
- mpa, proteasome-associated ATPase: weak evidence
- cdh, CDP-diacylglycerol pyrophosphatase: weak evidence
- atpA, ATP synthase subunit alpha: weak evidence
- atpE, ATP synthase subunit C: weak evidence
- Rv2023A, pseudo: weak evidence
- hbhA, heparin binding hemagglutinin HbhA: weak evidence
- mpt63, immunogenic protein Mpt63: weak evidence
- glmM, phosphoglucosamine mutase: weak evidence
- Rv2269c, hypothetical protein: weak evidence
- acpA, acyl carrier protein AcpA: weak evidence
- nanT, sialic acid-transport integral membrane protein NanT: weak evidence
- Rv1986, amino-acid transporter: weak evidence
- fdxB, electron transfer protein FdxB: weak evidence
- kstR, HTH-type transcriptional regulator KstR: weak evidence
- pks3, polyketide beta-ketoacyl synthase: weak evidence
- Rv2729c, integral membrane protein: weak evidence
- Rv2506, TetR family transcriptional regulator: weak evidence
- glnA3, glutamine synthetase GlnA: weak evidence
- glnA2, glutamine synthetase: weak evidence
- Rv2723, integral membrane protein: weak evidence
- Rv2722, hypothetical protein: weak evidence
- fadD4, fatty-acid--CoA ligase FadD4: weak evidence
- fadD5, fatty-acid--CoA ligase FadD5: weak evidence
- fadD6, fatty-acid--CoA ligase FadD6: weak evidence
- Rv2645, hypothetical protein: weak evidence
- rpoC, DNA-directed RNA polymerase subunit beta': weak evidence
- vapB48, antitoxin VapB48: weak evidence
- Rv1590, hypothetical protein: weak evidence
- vapB40, antitoxin VapB40: weak evidence
- cysQ, 3'-phosphoadenosine 5'-phosphate phosphatase: weak evidence
- fadD30, long-chain-fatty-acid--AMP ligase FadD30: weak evidence
- mazF1, toxin MazF1: weak evidence
- gltB, glutamate synthase large subunit: weak evidence
- Rv3054c, hypothetical protein: weak evidence
- rpsB, 30S ribosomal protein S2: weak evidence
- nucS, endonuclease NucS: weak evidence
- Rv3143, response regulator: weak evidence
- fba, fructose-bisphosphate aldolase: weak evidence
- rpsT, 30S ribosomal protein S20: weak evidence
- Rv1588c, hypothetical protein: weak evidence
- Rv2990c, hypothetical protein: weak evidence
- Rv1313c, insertion sequence element IS1557 transposase: weak evidence
- PPE41, PPE family protein PPE41: weak evidence
- Rv0349, hypothetical protein: weak evidence
- Rv0348, transcriptional regulator: weak evidence
- trxB1, thioredoxin: weak evidence
- Rv1117, hypothetical protein: weak evidence
- Rv1116, hypothetical protein: weak evidence
- Rv1374c, hypothetical protein: weak evidence
- Rv2307B, glycine-rich protein: weak evidence
- Rv2307D, hypothetical protein: weak evidence
- lpqB, lipoprotein LpqB: weak evidence
- rpsR2, 30S ribosomal protein S18: weak evidence
- Rv1405c, methyltransferase: weak evidence
- kgd, multifunctional 2-oxoglutarate dehydrogenase E1 component /2-oxoglutarate dehydrogenase dihydrolipoyllysine-residue succinyltransferase: weak evidence
- fabD, malonyl CoA-acyl carrier protein transacylase: weak evidence
- echA11, enoyl-CoA hydratase EchA11: weak evidence
- Rv2312, hypothetical protein: weak evidence
- Rv1366, hypothetical protein: weak evidence
- Rv1360, oxidoreductase: weak evidence
- purT, phosphoribosylglycinamide formyltransferase PurT: weak evidence
- papA5, phthiocerol/phthiodiolone dimycocerosyl transferase: weak evidence
- ppe66, PPE family protein PPE66: weak evidence
- tam, trans-aconitate methyltransferase: weak evidence
- narG, nitrate reductase subunit alpha: weak evidence
- sir, sulfite reductase: weak evidence
- Rv2779c, Lrp/AsnC family transcriptional regulator: weak evidence
- Rv1645c, hypothetical protein: weak evidence
- Rv3191c, transposase: weak evidence
- Rv2387, hypothetical protein: weak evidence
- Rv0047c, hypothetical protein: weak evidence
- Rv0756c, hypothetical protein: weak evidence
- whiB4, transcriptional regulator WhiB4: weak evidence
- Rv1805c, hypothetical protein: weak evidence
- ahcY, adenosylhomocysteinase: weak evidence
- Rv0426c, transmembrane protein: weak evidence
- sucC, succinyl-CoA ligase subunit beta: weak evidence
- Rv2536, transmembrane protein: weak evidence
- Rv3632, membrane protein: weak evidence
- Rv0830, S-adenosylmethionine-dependent methyltransferase: weak evidence
- Rv3007c, oxidoreductase: weak evidence
- Rv2744c, alanine-rich protein: weak evidence
- Rv1404, transcriptional regulator: weak evidence
- Rv3620c, ESAT-6 like protein EsxW: weak evidence
- Rv1339, hypothetical protein: weak evidence
- Rv1332, transcriptional regulator: weak evidence
- mbtH, hypothetical protein: weak evidence
- Rv0688, ferredoxin reductase: weak evidence
- Rv1535, hypothetical protein: weak evidence
- Rv0412c, membrane protein: weak evidence
- Rv0057, hypothetical protein: weak evidence
- rplO, 50S ribosomal protein L15: weak evidence
- Rv3335c, integral membrane protein: weak evidence
- mpt53, soluble secreted antigen Mpt53: weak evidence
- Rv3798, insertion sequence element IS1557 transposase: weak evidence
- mce1R, transcriptional regulator Mce1R: weak evidence
- Rv3770c, leucine-rich protein: weak evidence
- Rv1792, pseudo: weak evidence
- Rv0043c, HTH-type transcriptional regulator: weak evidence
- nth, endonuclease III: weak evidence
- Rv1864c, hypothetical protein: weak evidence
- mycP1, membrane-anchored mycosin: weak evidence
- Rv1995, hypothetical protein: weak evidence
- Rv3922c, membrane protein insertion efficiency factor: weak evidence
- argC, N-acetyl-gamma-glutamyl-phoshate reductase: weak evidence
- carD, RNA polymerase-binding transcription factor CarD: weak evidence
- lprO, lipoprotein LprO: weak evidence
- tatA, Sec-independent protein translocase membrane-bound protein TatA: weak evidence
- Rv2737A: weak evidence
- fadD22, p-hydroxybenzoyl--AMP ligase: weak evidence
- moaX, MoaD-MoaE fusion protein MoaX: weak evidence
- Rv1482c, hypothetical protein: weak evidence
- Rv0505c, phosphoserine phosphatase SerB: weak evidence
- yrbE4B, integral membrane protein: weak evidence
- Rv2012, hypothetical protein: weak evidence
- fbpA, diacylglycerol acyltransferase/mycolyltransferase Ag85A: weak evidence
- Rv3661, hypothetical protein: weak evidence
- pstB2, phosphate ABC transporter ATP-binding protein PstB: weak evidence
- pstB1, phosphate ABC transporter ATP-binding protein PhoT: weak evidence
- vapC47, ribonuclease VapC47: weak evidence
- Rv2044c, hypothetical protein: weak evidence
- Rv0476, transmembrane protein: weak evidence
- vapB24, antitoxin VapB24: weak evidence
- Rv3399, S-adenosylmethionine-dependent methyltransferase: weak evidence
- PE31, PE family protein PE31: weak evidence
- Rv2369c, hypothetical protein: weak evidence
- alaS, alanine--tRNA ligase: weak evidence
- dnaG, DNA primase: weak evidence
- dnaK, chaperone protein DnaK: weak evidence
- ltp1, lipid-transfer protein: weak evidence
- Rv2161c, hypothetical protein: weak evidence
- Rv1804c, hypothetical protein: weak evidence
- Rv2288, hypothetical protein: weak evidence
- Rv2588c, membrane protein secretion factor YajC: weak evidence
- Rv2283, hypothetical protein: weak evidence
- gabT, 4-aminobutyrate aminotransferase: weak evidence
- ppe59, PPE family protein PPE59: weak evidence
- ppe51, PPE family protein PPE51: weak evidence
- ppe57, PPE family protein PPE57: weak evidence
- Rv3415c, hypothetical protein: weak evidence
- phoU2, phosphate-transport system transcriptional regulator PhoY2: weak evidence
- Rv0097, oxidoreductase: weak evidence
- cyp143, cytochrome P450 Cyp143: weak evidence
- prpD, methylcitrate dehydratase PrpD: weak evidence
- cyp140, cytochrome P450 Cyp140: weak evidence
- hsaA, flavin-dependent monooxygenase oxygenase subunit HsaA: weak evidence
- idsB, polyprenyl synthetase IdsB: weak evidence
- PPE9: weak evidence
- PPE7, PPE family protein PPE7: weak evidence
- PPE6, PPE family protein PPE6: weak evidence
- ctaE, cytochrome C oxidase subunit III: weak evidence
- Rv2059, hypothetical protein: weak evidence
- Rv1507c, hypothetical protein: weak evidence
- mmpL5, transmembrane transport protein MmpL5: weak evidence
- nrdF2, ribonucleoside-diphosphate reductase subunit beta NrdF2: weak evidence
- pimE, polyprenol-phosphate-mannose-dependent alpha-(1-2)-phosphatidylinositol pentamannoside mannosyltransferase: weak evidence
- Rv1509, hypothetical protein: weak evidence
- Rv0479c, membrane protein: weak evidence
- espR, ESX-1 transcriptional regulator EspR: weak evidence
- Rv2348c, hypothetical protein: weak evidence
- crp, cAMP receptor protein: weak evidence
- Rv3900c, alanine-rich protein: weak evidence
- fadD18, fatty-acid--CoA ligase FadD18: weak evidence
- Rv3660c, hypothetical protein: weak evidence
- fadD10, fatty-acid--CoA ligase FadD10: weak evidence
- Rv2617c, transmembrane protein: weak evidence
- Rv0480c, amidohydrolase: weak evidence
- PE_PGRS62, PE-PGRS family protein PE_PGRS62: weak evidence
- Rv0963c, hypothetical protein: weak evidence
- espI, ESX-1 secretion-associated protein EspI: weak evidence
- vapC15, ribonuclease VapC15: weak evidence
- espB, ESX-1 secretion-associated protein EspB: weak evidence
- dnaB, replicative DNA helicase: weak evidence
- Rv0998, acetyltransferase: weak evidence
- ppe19, PPE family protein PPE19: weak evidence
- Rv2203, membrane protein: weak evidence
- ppe15, PPE family protein PPE15: weak evidence
- grcC2, polyprenyl-diphosphate synthase GrcC: weak evidence
- idsA2, geranylgeranyl pyrophosphate synthetase IdsA: weak evidence
- Rv2971, oxidoreductase: weak evidence
- Rv1491c, TVP38/TMEM64 family membrane protein: weak evidence
- tuf, elongation factor Tu: weak evidence
- yrbE1A, membrane protein: weak evidence
- ispH2, 4-hydroxy-3-methylbut-2-enyl diphosphate reductase: weak evidence
- Rv0741: weak evidence
- Rv2562: weak evidence
- Rv0219, transmembrane protein: weak evidence
- Rv0218, transmembrane protein: weak evidence
- vapB6, antitoxin VapB6: weak evidence
- Rv3277, transmembrane protein: weak evidence
- Rv2347c, ESAT-6 like protein EsxP: weak evidence
- Rv3023c, transposase: weak evidence
- vapB47, antitoxin VapB47: weak evidence
- pstS1, phosphate ABC transporter substrate-binding lipoprotein PstS: weak evidence
- pstS2, phosphate ABC transporter substrate-binding lipoprotein PstS: weak evidence
- Rv2242, hypothetical protein: weak evidence
- Rv2368c, protein PhoH: weak evidence
- Rv2137c, hypothetical protein: weak evidence
- PE27A: weak evidence
- rpmE, 50S ribosomal protein L31: weak evidence
- adoK, adenosine kinase: weak evidence
- PE7, PE family protein PE7: weak evidence
- Rv3706c, proline-rich protein: weak evidence
- Rv0045c, hydrolase: weak evidence
- Rv0494, HTH-type transcriptional regulator: weak evidence
- vapC51, hypothetical protein: weak evidence
- Rv0793, monooxygenase: weak evidence
- pepQ, cytoplasmic peptidase PepQ: weak evidence
- Rv3008, hypothetical protein: weak evidence
- yidC, membrane protein insertase YidC: weak evidence
- vapB15, antitoxin VapB15: weak evidence
- Rv2665, arginine-rich protein: weak evidence
- Rv2666: weak evidence
- Rv0318c, integral membrane protein: weak evidence
- PE25, PE family protein PE25: weak evidence
- arsC, arsenic-transport integral membrane protein ArsC: weak evidence
- Rv1403c, methyltransferase: weak evidence
- pks11, chalcone synthase: weak evidence
- pks15, polyketide synthase: weak evidence
- Rv0790c, hypothetical protein: weak evidence
- Rv1829, hypothetical protein: weak evidence
- rpmB2, 50S ribosomal protein L28: weak evidence
- Rv1532c, hypothetical protein: weak evidence
- rsmG, rRNA small subunit methyltransferase G: weak evidence
- mce4A, Mce family protein Mce4A: weak evidence
- Rv2808, hypothetical protein: weak evidence
- Rv2807, hypothetical protein: weak evidence
- Rv2563, glutamine ABC transporter permease: weak evidence
- Rv3239c, transmembrane transport protein: weak evidence
- Rv2560, proline/glycine-rich transmembrane protein: weak evidence
- Rv0145, S-adenosylmethionine-dependent methyltransferase: weak evidence
- Rv1566c, hypothetical protein: weak evidence
- Rv3249c, TetR family transcriptional regulator: weak evidence
- Rv0966c, hypothetical protein: weak evidence
- Rv1863c, integral membrane protein: weak evidence
- dnaE2, error-prone DNA polymerase: weak evidence
- Rv3528c, hypothetical protein: weak evidence
- Rv0424c, hypothetical protein: weak evidence
- Rv0500A, DNA-binding protein: weak evidence
- Rv2432c, hypothetical protein: weak evidence
- rpsQ, 30S ribosomal protein S17: weak evidence
- Rv2730, hypothetical protein: weak evidence
- Rv2638, hypothetical protein: weak evidence
- fadE8, acyl-CoA dehydrogenase FadE8: weak evidence
- celA2a: weak evidence
- cyp135B1, cytochrome P450 Cyp135B1: weak evidence
- vapB50, excisionase: weak evidence
- Rv0520: weak evidence
- mazE1, antitoxin MazE1: weak evidence
- Rv0910, toxin: weak evidence
- Rv3760, membrane protein: weak evidence
- nmtR, HTH-type transcriptional regulator NmtR: weak evidence
- bisC, biotin sulfoxide reductase BisC: weak evidence
- vapB39, antitoxin VapB39: weak evidence
- vapC24, ribonuclease VapC24: weak evidence
- Rv2146c, transmembrane protein: weak evidence
- espG2, ESX-2 secretion-associated protein EspG2: weak evidence
- Rv0178, Mce associated membrane protein: weak evidence
- Rv2292c, hypothetical protein: weak evidence
- eccD2, ESX-2 secretion system protein EccD: weak evidence
- lexA, repressor LexA: weak evidence
- relE, toxin RelE: weak evidence
- log, hypothetical protein: weak evidence
- Rv1810, hypothetical protein: weak evidence
- mutT4, mutator protein MutT: weak evidence
- esxA, ESAT-6 protein EsxA: weak evidence
- lppK, lipoprotein LppK: weak evidence
- esxG, ESAT-6 like protein EsxG: weak evidence
- esxL, ESAT-6 like protein EsxL: weak evidence
- esxN, ESAT-6 like protein EsxN: weak evidence
- esxR, ESAT-6 like protein EsxR: weak evidence
- esxS, ESAT-6 like protein EsxS: weak evidence
- Rv2282c, LysR family HTH-type transcriptional regulator: weak evidence
- Rv3269, hypothetical protein: weak evidence
- mmpS1, membrane protein MmpS1: weak evidence
- Rv2991, hypothetical protein: weak evidence
- Rv0075, aminotransferase: weak evidence
- Rv1290A, hypothetical protein: weak evidence
- Rv2742c, arginine-rich protein: weak evidence
- phoP, two component system response transcriptional positive regulator PhoP: weak evidence
- Rv1780, hypothetical protein: weak evidence
- pit, low-affinity inorganic phosphate transporter: weak evidence
- Rv3888c, membrane protein: weak evidence
- tig, trigger factor: weak evidence
- Rv2346c, ESAT-6 like protein EsxO: weak evidence
- Rv3179, hypothetical protein: weak evidence
- Rv2256c, hypothetical protein: weak evidence
- Rv3398c, multifunctional dimethylallyltransferase/geranyltranstransferase/farnesylt ranstransferase: weak evidence
- Rv3376, phosphatase: weak evidence
- PE19, PE family protein PE19: weak evidence
- PE15, PE family protein PE15: weak evidence
- Rv3492c, Mce associated protein: weak evidence

Regulon: Rv0081 regulon
Regulator gene: HTH-type transcriptional regulator
